Alternate Carbon source in Escherichia coli BW2952
Subsystem of iBWG_1329, a genome-scale metabolic model of Escherichia coli BW2952. It holds 2 reactions and 1 gene.

reaction | equation | compartment | EC | gene rule | PMID
ACGAL6PISO: D Galactosamine 6 phosphate isomerase | N Acetyl D galactosamine 6 phosphate + H2O → D Galactosamine 6 phosphate + Ammonium | cytosol | - | BWG_RS15740 | -
GALAM6PISO: N Acetyl D Galactosamine 6 phosphate isomerase | D Galactosamine 6 phosphate + H2O → Ammonium + D-Tagatose 6-phosphate | cytosol | 5.3.1.- | BWG_RS15740 | -